An enzyme

This enzyme is Transferred to 4.1.1.78.
EC 4.2.1.72
Class: Lyases > Carbon-oxygen lyases > Hydro-lyases

Comment:
- Transferred entry: acetylenedicarboxylate hydratase. Now EC 4.1.1.78, acetylenedicarboxylate decarboxylase

History:
- EC 4.2.1.72 created 1978, deleted 2000
